Caption: The integrated map of the starch synthesis process presented on the VANTED platform. The microarray data measuring gene expression in fibrous, developmental and mature roots of cassava were integrated into the reconstructed pathway. The height of the bar graph indicates the level of gene expression, while the colors denote the types of roots: black - fibrous root, dark grey - developmental root, and light grey - mature root.
Paper: Starch biosynthesis in cassava: a genome-based pathway reconstruction and its exploitation in data integration. Treenut Saithong, et al. BMC Syst Biol. 2013;7:75-75. PMC3847483, Figure 9
Pathway figure: The integrated map of the starch synthesis process presented on the VANTED platform
